Drug group: Ademetionine
KEGG drug group DG00144

[Members]
  D07128  Ademetionine (INN)
  D07592  Ademetionine tosilate disulfate

[Comment]
  ATC code: A16AA02
